Pathway figure: Targeting Cancer Cell Ferroptosis to Reverse Immune Checkpoint Inhibitor Therapy Resistance
Paper: Targeting Cancer Cell Ferroptosis to Reverse Immune Checkpoint Inhibitor Therapy Resistance. Jingjing Deng, et al. Front Cell Dev Biol. 2022;10:818453. PMC8988234, F2
Possible Homo sapiens genes, matched automatically to the figure's text: GSR, GPX4, LPCAT3, LOX, KLHL27, STEAP3, TF, TFRC, DHODH

Caption: The overview of ferroptosis. This figure shows five systems regulating ferroptosis. The first one is the anti-oxidative GSH-GPX4 pathway, in which system xc−, transsulfuration way, GSH and GPX4 involve. The second one is the mevalonate pathway, where CoQ10 is produced. The third one is iron metabolism, where the Fenton reaction happens and the starter of lipid peroxidation, OH., is produced. The fourth one is mitochondria, on whose membrane oxidative CoQ10 is catalyzed into reductive CoQ10 (CoQ10H2) and DHODH could inhibit this process. Meanwhile, the increased ROS along with the increased TCA cycle may help ferroptosis. The fifth one is lipid metabolism, in which PUFA is catalyzed into peroxidative lipid finally. GSH, glutathione; GSSG, glutathione disulfide; GSR, glutathione-disulfide reductase; FSP1, ferroptosis suppressor protein-1; GPX4, glutathione peroxidase 4; HMG-CoA, 3-hydroxy-3-methyl glutaryl coenzyme A; IPP, isopentenyl pyrophosphate; FPP, farnesyl pyrophosphate; TF, transferrin; TFRC, transferrin receptor; STEAP3, six-transmembrane epithelial antigen of prostate 3; DMT1, divalent metal transporter 1; LIP, labile iron pool; TCA cycle, Tricarboxylic Acid cycle; DHODH, dihydroorotate dehydrogenase; ROS, reactive oxygen species; PUFA, polyunsaturated fatty acids; PE, phosphatidylethanolamine; ACSL4, acyl-CoA synthetase long-chain family member 4; LPCAT3, lysophospholipid acyltransferase 3; LOX, lipoxygenase.
